UTP-A complex
Organism: Saccharomyces cerevisiae S288C
Complex Portal accession: CPX-1409
Also called: U three protein complex A; t-UTP complex

Required for early co-transcriptional events in ribosome biogenesis, acting as an RNA chaperone to initiate ribosome assembly. At the earliest stages of transcription, three subunits of UTPA (UTP8, UTP9 and UTP17) bind to nascent pre-rRNA at the very 5′ end while the remaining four subunits (UTP10, UTP4, UTP5 and UTP15) interact with nucleotides further downstream in the 5'-external transcribed spacer (ETS). May also act to stimulate U3 snoRNP recruitment. A sub-unit of the small subunit (SSU) processome, a 2.2 MDa ribonucleoprotein complex involved in the processing, assembly and maturation of nascent pre-ribosomal RNA to form the small ribosomal subunit. The SSU processome is a giant particle composed of numerous ribosome assembly factors, including the UTP-A, UTP-B (CPX-1410), UTP-C (CPX-772/CPX-771/CPX-773) and MPP10 (CPX-1893) complexes, the U3 small nucleolar ribonucleoprotein (snoRNP) and many individual proteins.

Gene Ontology: nucleolus (GO:0005730); t-UTP complex (GO:0034455); maturation of SSU-rRNA (GO:0030490); rRNA primary transcript binding (GO:0042134); snoRNA binding (GO:0030515)

Components:
1. UTP9 (U3 small nucleolar RNA-associated protein 9, UniProt P38882)
2. UTP10 (U3 small nucleolar RNA-associated protein 10, UniProt P42945)
3. UTP8 (U3 small nucleolar RNA-associated protein 8, UniProt P53276)
4. NAN1 (NET1-associated nuclear protein 1, UniProt Q02931)
5. UTP5 (U3 small nucleolar RNA-associated protein 5, UniProt Q04177)
6. UTP15 (U3 small nucleolar RNA-associated protein 15, UniProt Q04305)
7. UTP4 (U3 small nucleolar RNA-associated protein 4, UniProt Q06679)

Evidence: physical interaction evidence used in manual assertion (ECO:0000353); intact:EBI-16678283
References: PMID 27354316, PMID 27980088, PMID 35441050